Tyrosine, Tryptophan, and Phenylalanine Metabolism in Blattabacterium cuenoti
Subsystem of González-Domenech2012_MetabolicNetwork_iCG238 (BioModels MODEL1110130000), a genome-scale metabolic model of Blattabacterium cuenoti. It holds 19 reactions and 18 genes.

reaction | equation | compartment | EC | gene rule | PMID
phenylalanine transaminase | 2-Oxoglutarate + L-Phenylalanine_C9H11NO2 ⇌ L-Glutamate_C5H8NO4 + Phenylpyruvate_C9H7O3 | cytosol | 2.6.1.58 | (BLBBGE_455) or (BLBBGE_342) or (BLBBGE_355) | -
tyrosine transaminase | 2-Oxoglutarate + L-Tyrosine_C9H11NO3 ⇌ 3-(4-Hydroxyphenyl)pyruvate + L-Glutamate_C5H8NO4 | cytosol | 2.6.1.5 | (BLBBGE_342) or (BLBBGE_355) | -
anthranilate phosphoribosyltransferase | Anthranilate_C7H6NO2 + 5-Phospho-alpha-D-ribose 1-diphosphate_C5H8O14P3 → Diphosphate_HO7P2 + N-(5-Phospho-D-ribosyl)anthranilate_C12H13NO9P | cytosol | 2.4.2.18 | BLBBGE_423 | -
phosphoribosylanthranilate isomerase (irreversible) | N-(5-Phospho-D-ribosyl)anthranilate_C12H13NO9P → 1-(2-Carboxyphenylamino)-1-deoxy-D-ribulose 5-phosphate_C12H13NO9P | cytosol | 5.3.1.24 | BLBBGE_425 | -
indole-3-glycerol-phosphate synthase | 1-(2-Carboxyphenylamino)-1-deoxy-D-ribulose 5-phosphate_C12H13NO9P + H+_H → C'-(3-Indolyl)-glycerol 3-phosphate_C11H12NO6P + CO2_CO2 + H2O_H2O | cytosol | 4.1.1.48 | BLBBGE_424 | -
tryptophan synthase (indoleglycerol phosphate) | C'-(3-Indolyl)-glycerol 3-phosphate_C11H12NO6P + L-Serine_C3H7NO3 → Glyceraldehyde 3-phosphate_C3H5O6P + H2O_H2O + L-Tryptophan_C11H12N2O2 | cytosol | 4.2.1.20 | BLBBGE_426 and BLBBGE_425 | -
_3-deoxy-D-arabino-heptulosonate 7-phosphate synthetase | D-Erythrose 4-phosphate_C4H7O7P + H2O_H2O + Phosphoenolpyruvate_C3H2O6P → 2-Dehydro-3-deoxy-D-arabino-heptonate 7-phosphate_C7H10O10P + Phosphate_HO4P | cytosol | 2.5.1.54 | BLBBGE_344 | -
_3-dehydroquinate synthase | 2-Dehydro-3-deoxy-D-arabino-heptonate 7-phosphate_C7H10O10P → 3-Dehydroquinate + Phosphate_HO4P | cytosol | 4.2.3.4 | BLBBGE_493 | -
_3-dehydroquinate dehydratase | 3-Dehydroquinate ⇌ 3-Dehydroshikimate + H2O_H2O | cytosol | 4.2.1.10 | BLBBGE_083 | -
shikimate dehydrogenase | 3-Dehydroshikimate + H+_H + Nicotinamide adenine dinucleotide phosphate - reduced_C21H26N7O17P3 ⇌ Nicotinamide adenine dinucleotide phosphate_C21H25N7O17P3 + Shikimate_C7H9O5 | cytosol | 1.1.1.25 | BLBBGE_142 | -
shikimate kinase | ATP_C10H12N5O13P3 + Shikimate_C7H9O5 → ADP_C10H12N5O10P2 + H+_H + Shikimate 5-phosphate_C7H8O8P | cytosol | 2.7.1.71 | BLBBGE_430 | -
prephenate dehydratase | H+_H + Prephenate_C10H8O6 → CO2_CO2 + H2O_H2O + Phenylpyruvate_C9H7O3 | cytosol | 4.2.1.51 | BLBBGE_341 | -
_3-phosphoshikimate 1-carboxyvinyltransferase | Phosphoenolpyruvate_C3H2O6P + Shikimate 5-phosphate_C7H8O8P → 5-O-(1-Carboxyvinyl)-3-phosphoshikimate + Phosphate_HO4P | cytosol | 2.5.1.19 | BLBBGE_406 | -
chorismate synthase | 5-O-(1-Carboxyvinyl)-3-phosphoshikimate → chorismate_C10H8O6 + Phosphate_HO4P | cytosol | 4.2.3.5 | BLBBGE_185 | -
anthranilate synthase | chorismate_C10H8O6 + L-Glutamine_C5H10N2O3 → Anthranilate_C7H6NO2 + L-Glutamate_C5H8NO4 + H+_H + Pyruvate_C3H3O3 | cytosol | 4.1.3.27 | (BLBBGE_421) and (BLBBGE_422) | -
chorismate mutase | chorismate_C10H8O6 ⇌ Prephenate_C10H8O6 | cytosol | 5.4.99.5 | (BLBBGE_343) or (BLBBGE_341) or (BLBBGE_344) | -
prephenate dehydrogenase | Nicotinamide adenine dinucleotide_C21H26N7O14P2 + Prephenate_C10H8O6 → 3-(4-Hydroxyphenyl)pyruvate + CO2_CO2 + Nicotinamide adenine dinucleotide - reduced_C21H27N7O14P2 | cytosol | 1.3.1.12 | BLBBGE_343 | -
tryptophan synthase (indoleglycerol phosphate) | C'-(3-Indolyl)-glycerol 3-phosphate_C11H12NO6P → Glyceraldehyde 3-phosphate_C3H5O6P + Indole_C8H7N | cytosol | 4.2.1.20 | BLBBGE_426 and BLBBGE_425 | -
tryptophan synthase (indole) | Indole_C8H7N + L-Serine_C3H7NO3 → H2O_H2O + L-Tryptophan_C11H12N2O2 | cytosol | 4.2.1.20 | BLBBGE_426 and BLBBGE_425 | -